Category: Lysosome associated membrane proteins
Organism: Homo sapiens
Source: HGNC, mainclass

Members (5):
CD68, LAMP1, LAMP2, LAMP3, LAMP5